Drug: Flumequine (USAN/INN)
KEGG drug D02302
Also called: FLM; Apurone (TN)

## Properties
  Formula: C14H12FNO3
  Exact mass: 261.0801
  Mol weight: 261.25

## Efficacy
  Antibacterial (veterinary), Nucleic acid biosynthesis inhibitor

## Class
  Antibacterial
  DG01550  Quinolone

## Classification
  Anatomical Therapeutic Chemical (ATC) classification > J ANTIINFECTIVES FOR SYSTEMIC USE > J01 ANTIBACTERIALS FOR SYSTEMIC USE > J01M QUINOLONE ANTIBACTERIALS > J01MB Other quinolones > J01MB07 Flumequine
  Drug groups > Antibacterial > DG01550  Quinolone
  Antimicrobials > Antibacterials > Nucleic acid synthesis inhibitor > Other quinolone

## Comment
  ATC code: J01MB07

## Cross-references
  CAS: 42835-25-6
  PubChem: 7849361
  LigandBox: D02302
  NIKKAJI: J16.025C
